Automatic matches of the figure's words to Homo sapiens gene names (unchecked): WAPL, ATP8A2, CHURC1, CXCR1, IRF6, SPINK5

Caption: Trained immunity’s central role in immune plasticity. Initial triggering of the immune response by viral particles and bacteria or its components (proteins, sugars, etc.) functionally reprograms innate immune cells towards a more responsive pro-inflammatory phenotype or a tolerant anti-inflammatory profile. Mechanistically, trained immunity is sustained through long-term epigenetic (responsive: H3K4me3, H3K27ac; tolerant: H3K9me3, H3K27me3) and metabolic alterations (responsive: increased glycolysis and mevalonate pathway; tolerant: increased oxidative phosphorylation and fatty acid oxidation), which can result in altered responses upon subsequent exposure to a broad range of pathogens. While such reprogramming may be beneficial during infections, in the setting of chronic inflammatory and/or ADs, such as MS, RA, T1D, and SLE, it could instead accelerate inflammatory responses, enhance antigen presentation, and perpetuate pro-inflammatory pathways, thereby promoting disease onset or progression. Created with Biorender.com
Paper: Trained Immunity in Autoimmunity: Friend, Foe, or Therapeutic Target?. Hugo Abreu, et al. Biomedicines. 2026 Mar;14(3). PMC13024295, F1
Pathway figure: Trained immunity’s central role in immune plasticity
